Pathway figure: Roles of MGO in modulating cell signaling pathways, host immunity, and antiviral activity
Paper: Prospects of honey in fighting against COVID-19: pharmacological insights and therapeutic promises. Khandkar Shaharina Hossain, et al. Heliyon. 2020 Dec 21 ;6(12):e05798. PMC7750705, Figure 1
Possible Homo sapiens genes, matched automatically to the figure's text: BAX, HK2, E11S, ELL

Caption: Roles of MGO in modulating cell signaling pathways, host immunity, and antiviral activity. MGO induces autophagy through activating AMP-activated protein kinase (AMPK) [, ]. Autophagy and autophagy associated proteins might play anti-viral and proviral roles in viral replication and pathogenesis [, ]. NF-κB and iNOS could be activated by the treatment of MGO in retinal pericytes []. NF-κB associated proteins regulate cell survival, division, and proliferation thereby modulates various aspects of innate and adaptive immune responses []. Besides, NF-κB activation may contribute to the antiviral immune pathway []. MGO effectively inhibits the influenza virus replication in the cell culture system, can induce apoptosis by inhibiting c-FLIPL expression through decreasing of p65 [,]. Influenza virus-infected apoptotic mouse cells were engulfed by macrophages and neutrophils which proved the involvement of the apoptosis process in antiviral innate immune mechanism [].
